Pathway: protoheme biosynthesis
Organism: Mycolicibacterium gilvum (strain PYR-GCK) (Mycobacterium gilvum (strain PYR-GCK))

Class: Porphyrin-containing compound metabolism

Member: Coproporphyrin III ferrochelatase, gene cpfC (Mflv_3656), UniProt A4T9I1, EC 4.99.1.9
  coproporphyrin III + Fe(2+) => Fe-coproporphyrin III + 2 H(+) [RHEA:49572]
  Location: Cytoplasm
  Evidence for the pathway: by sequence model
